PI3K-Rac1 signaling that determine sites of neurite formation from the cell body
Cytoskeletal and Signaling Mechanisms of Neurite Formation. Rajiv Sainath, et al. Cell Tissue Res. ;359(1):267-278. PMC4286448, F2

Hypothetical model for the formation of localized domains of PI3K-Rac1 signaling that determine sites of neurite formation from the cell body. (a) This model is derived from studies of NGF-induced neurite formation from PC12 cells, for further details on this model please see the paper initially describing it by . The model is based on the activation of PI3K and the antagonistic phosphatase SHIP2 by NGF. Initially, PI3K driven increases in PIP3 levels at the membrane drive the activation of Rac1 by Vav. Rac1 then signals back to PI3K and SHIP2 through positive (PI3K) and negative (SHIP2) feedback loops. The diffusion coefficient of SHIP2 is greater than Vav, consistent with the requirement for the negative and positive feedback loops in the context of a Turing's reaction-diffusion system (). (b) The function of the mechanism in panel (A) is to drive the initially homogenous activation of the PI3K-Rac1 pathway (red) at the perimeter of the neuronal cell body into discrete domains of activation. The discrete domains are then able to locally drive the formation of neurites through the positive feedback loop, while suppressing formation elsewhere along the perimeter through the negative feedback loop.

Automatic matches of the figure's words to Homo sapiens gene names (unchecked): PIK3CA, PIK3CB, PIK3CD, PIK3CG, PIK3R3, PIK3R4, PIK3R5, PIK3R6, PIK3R1, PIK3R2, VAV1, VAV2, VAV3, RAC1, RNASE1, NGF, NTRK1, INPPL1
